Caption: AM-toxin Biosynthesis. (A) The biosynthetic gene cluster from A. alternata strain NBRC 8984 (AB525198) (B) The biosynthetic pathway for AM-toxin I and its non-proteinogenic building blocks. A, adenylation; C, condensation.
Paper: Accessory Chromosome-Acquired Secondary Metabolism in Plant Pathogenic Fungi: The Evolution of Biotrophs Into Host-Specific Pathogens. Thomas E. Witte, et al. Front Microbiol. 2021;12:664276. PMC8102738, F5
Pathway figure: Accessory Chromosome-Acquired Secondary Metabolism in Plant Pathogenic Fungi: The Evolution of Biotrophs Into Host-Specific Pathogens
